Protoporphyrin-IX biosynthesis in Methanococcus aeolicus (strain ATCC BAA-1280 / DSM 17508 / OCM 812 / Nankai-3)

Class: Porphyrin-containing compound metabolism

Sub-pathway: 5-aminolevulinate from L-glutamyl-tRNA(Glu)
Step 1 of 2: Glutamyl-tRNA reductase, gene hemA (Maeo_0052), UniProt A6UT22, EC 1.2.1.70
  (S)-4-amino-5-oxopentanoate + tRNA(Glu) + NADP(+) = L-glutamyl-tRNA(Glu) + NADPH + H(+) [RHEA:12344]
  Function: Catalyzes the NADPH-dependent reduction of glutamyl-tRNA(Glu) to glutamate 1-semialdehyde (GSA).
  Evidence for the pathway: by sequence model
Step 2 of 2: Glutamate-1-semialdehyde 2,1-aminomutase, gene hemL (Maeo_1208), UniProt A6UWB3, EC 5.4.3.8
  (S)-4-amino-5-oxopentanoate = 5-aminolevulinate [RHEA:14265]
  Cofactors: pyridoxal 5'-phosphate
  Location: Cytoplasm
  Evidence for the pathway: by sequence model
